MNXR173218: D-Glucosyl-N-acylsphingosine glucohydrolase

Reaction: Ceramide + beta-D-glucose = Glucocerebroside + H2O
Not balanced or not checked.
Compounds:
- Ceramide (MNXM1105911; seedM:cpd00167), C19H36NO3*, charge 0, SMILES [*]C(=O)N[C@@H](CO)[C@H](O)/C=C/CCCCCCCCCCCCC
- beta-D-glucose (MNXM1364060; chebi:15903), C6H12O6, charge 0, SMILES OC[C@H]1O[C@@H](O)[C@H](O)[C@@H](O)[C@@H]1O
- Glucocerebroside (MNXM728861; seedM:cpd00878), C25H46NO8*, charge 0, SMILES [*]C(=O)N[C@@H](CO[C@@H]1O[C@H](CO)[C@@H](O)[C@H](O)[C@H]1O)[C@H](O)/C=C/CCCCCCCCCCCCC
- H2O (WATER; mnx:WATER), H2O, charge 0, SMILES [H]O[H]
EC numbers: 3.2.1.45 (glucosylceramidase)

The same reaction in each source database:
- ModelSEED rxn15217 (D-Glucosyl-N-acylsphingosine glucohydrolase; R01498): H2O + Glucocerebroside = Ceramide + beta-D-Glucose
